Adap2 (MGI:MGI:2663075)
GO-CAM causal activity model. Organism: Mus musculus.

Annotated activities:
- Adap2 has phosphatidylinositol-3,4,5-trisphosphate binding [GO_REF:0000008]
Other statements:
- Adap2 (located in plasma membrane) [GO_REF:0000008]